Chorismate biosynthesis in Leifsonia xyli subsp. xyli (strain CTCB07)

Class: Metabolic intermediate biosynthesis

Sub-pathway: chorismate from D-erythrose 4-phosphate and phosphoenolpyruvate
Step 2 of 7: 3-dehydroquinate synthase, gene aroB (Lxx10970), UniProt Q6AF95, EC 4.2.3.4
  7-phospho-2-dehydro-3-deoxy-D-arabino-heptonate = 3-dehydroquinate + phosphate [RHEA:21968]
  Cofactors: NAD(+), Co(2+), Zn(2+)
  Location: Cytoplasm
  Evidence for the pathway: by sequence model
Step 7 of 7: Chorismate synthase, gene aroC (Lxx10950), UniProt Q6AF97, EC 4.2.3.5
  5-O-(1-carboxyvinyl)-3-phosphoshikimate = chorismate + phosphate [RHEA:21020]
  Cofactors: FMNH2
  Function: Catalyzes the anti-1,4-elimination of the C-3 phosphate and the C-6 proR hydrogen from 5-enolpyruvylshikimate-3-phosphate (EPSP) to yield chorismate, which is the branch point compound that serves as the starting substrate for the three terminal pathways of aromatic amino acid biosynthesis. This reaction introduces a second double bond into the aromatic ring system.
  Evidence for the pathway: by sequence model
